degradation of pentoses (BRENDA pathway; reactions matched in BKMS-react)

- L-rhamnose isomerase (EC 5.3.1.14) [Escherichia coli K-12 rhaA; Bacillus subtilis subsp. subtilis str. 168 rhaA]; L-arabinose isomerase (EC 5.3.1.4) [Escherichia coli K-12 araA; Bacillus subtilis subsp. subtilis str. 168 araA]; xylose isomerase (EC 5.3.1.5) [Escherichia coli K-12 xylA; Arabidopsis thaliana XYLA; Bacillus subtilis subsp. subtilis str. 168 xylA]: beta-L-arabinopyranose = L-ribulose
   note: natural substrates
   ids: KEGG R01761; MetaCyc ARABISOM-RXN,RXN-22739; SABIO-RK 1860; BRENDA BR235,BS1049,BS379975
- 2-dehydro-3-deoxy-L-pentonate aldolase (EC 4.1.2.18); 2-dehydro-3-deoxyglucarate aldolase (EC 4.1.2.20) [Escherichia coli K-12 garL]; 2-dehydro-3-deoxy-phosphogluconate/2-dehydro-3-deoxy-6-phosphogalactonate aldolase (EC 4.1.2.55): 2-Dehydro-3-deoxy-L-pentonate = pyruvate + glycolaldehyde
   note: natural substrates
   ids: KEGG R01784; MetaCyc 4.1.2.18-RXN; BRENDA BR349
- ribokinase (EC 2.7.1.15) [Homo sapiens RBKS; Mus musculus Rbks; Saccharomyces cerevisiae S288C RBK1; Escherichia coli K-12 rbsK; Arabidopsis thaliana RBSK; Bacillus subtilis subsp. subtilis str. 168 ccrZ, rbsK]: ATP + D-ribose = ADP + D-ribose 5-phosphate
   note: natural substrates
   ids: KEGG R01051; MetaCyc RIBOKIN-RXN; BRENDA BR47755
- galactose 1-dehydrogenase (NADP+) (EC 1.1.1.120) [Homo sapiens DHDH; Mus musculus Dhdh]; D-xylose 1-dehydrogenase (NADP+, D-xylono-1,5-lactone-forming) (EC 1.1.1.179) [Homo sapiens DHDH; Mus musculus Dhdh]; L-arabinose 1-dehydrogenase [NAD(P)+] (EC 1.1.1.376); L-arabinose 1-dehydrogenase (EC 1.1.1.46): alpha-L-arabinopyranose + NADP+ = L-arabinono-1,4-lactone + NADPH + H+
   note: natural substrates
   ids: MetaCyc RXN-21507,RXN-8774; SABIO-RK 14861; BRENDA BR51098,BS187097,BS187101
- D-ribose pyranase (EC 5.4.99.62) [Escherichia coli K-12 fucU, rbsD; Bacillus subtilis subsp. subtilis str. 168 rbsD]; no enzyme assigned; spontaneous reaction (EC 0.0.0.0): beta-D-ribopyranose = beta-D-ribofuranose
   note: natural substrates
   ids: KEGG R08247; MetaCyc RXN-14904,RXN0-5304; BRENDA BR51157,BR52879
- phosphoglycolate phosphatase (EC 3.1.3.18) [Homo sapiens PGP; Mus musculus Pgp; Saccharomyces cerevisiae S288C PHO13; Escherichia coli K-12 gph; Arabidopsis thaliana PGLP1A, PGLP1B, PGLP2]; acid phosphatase (EC 3.1.3.2) [Homo sapiens ACP7, ACP5, ACP1, ACP2, ACP3; Mus musculus Acp7, Acp5, Acp1, Acp2, Acp3; Saccharomyces cerevisiae S288C PHO3, PHO5, PHO11, PHO12, DIA3, LTP1; Escherichia coli K-12 aphA; Arabidopsis thaliana PAP10, PAP11, PAP12, PAP13, PAP15, PAP17, PAP18, PAP19, PAP20, PAP21, PAP22, PAP23]; N-acylneuraminate-9-phosphatase (EC 3.1.3.29) [Homo sapiens NANP; Mus musculus Nanp]; 2-phosphosulfolactate phosphatase (EC 3.1.3.71) [Bacillus subtilis subsp. subtilis str. 168 comB]; Bisphosphoglycerate mutase (EC 5.4.2.4) [Homo sapiens PGAM1, PGAM2, PGAM4, BPGM; Mus musculus Pgam1, Pgam2, Bpgm]: 2-Phosphoglycolate + H2O = glycolate + phosphate
   note: natural substrates
   ids: KEGG R01334; MetaCyc GPH-RXN; SABIO-RK 433; BRENDA BR6356
-  (EC 5.1.3);  (EC 5.3.1); L-rhamnose isomerase (EC 5.3.1.14) [Escherichia coli K-12 rhaA; Bacillus subtilis subsp. subtilis str. 168 rhaA]; D-lyxose ketol-isomerase (EC 5.3.1.15) [Bacillus subtilis subsp. subtilis str. 168 ydaE]; D-arabinose isomerase (EC 5.3.1.3) [Escherichia coli K-12 fucI]; ribose-5-phosphate isomerase (EC 5.3.1.6) [Homo sapiens RPIA; Mus musculus Rpia; Saccharomyces cerevisiae S288C RKI1; Escherichia coli K-12 rpiA, rpiB; Arabidopsis thaliana RPI1, RPI2, RPI3, RPI4]; mannose-6-phosphate isomerase (EC 5.3.1.8) [Homo sapiens MPI; Mus musculus Mpi; Saccharomyces cerevisiae S288C PMI40; Escherichia coli K-12 manA; Arabidopsis thaliana PMI1, PMI2; Bacillus subtilis subsp. subtilis str. 168 manA, gmuF, yvyI]: L-lyxose = L-xylulose
   note: natural substrates
   ids: KEGG R01906; MetaCyc LYXISOM-RXN; SABIO-RK 1961; BRENDA BS1022
- L-fuculose-phosphate aldolase (EC 4.1.2.17) [Escherichia coli K-12 fucA]: Glycerone phosphate + glycolaldehyde = D-Ribulose 1-phosphate
   note: natural substrates
   ids: MetaCyc DARABALDOL-RXN; BRENDA BS1689
- D-arabinose isomerase (EC 5.3.1.3) [Escherichia coli K-12 fucI]: D-Arabinose = D-ribulose
   note: natural substrates
   ids: KEGG R01577; MetaCyc DARABISOM-RXN; BRENDA BR234
- D-arabinose 1-dehydrogenase (NAD+) (EC 1.1.1.116) [Saccharomyces cerevisiae S288C ARA2]; D-arabinose 1-dehydrogenase [NAD(P)+] (EC 1.1.1.117) [Saccharomyces cerevisiae S288C ARA1]; D-threo-aldose 1-dehydrogenase (EC 1.1.1.122) [Homo sapiens HSD17B14; Mus musculus Hsd17b14]; D-arabinose 1-dehydrogenase (NADP+) (EC 1.1.1.427): D-arabinose + NAD+ = D-arabinono-1,4-lactone + NADH + H+
   note: NADP+ (ec 1.1.1.117, see R01575); natural substrates
   ids: KEGG R01574; BRENDA BR29182
- L-xylose 1-dehydrogenase (EC 1.1.1.113); D-arabinose 1-dehydrogenase (NAD+) (EC 1.1.1.116) [Saccharomyces cerevisiae S288C ARA2]; D-arabinose 1-dehydrogenase [NAD(P)+] (EC 1.1.1.117) [Saccharomyces cerevisiae S288C ARA1]; galactose 1-dehydrogenase (NADP+) (EC 1.1.1.120) [Homo sapiens DHDH; Mus musculus Dhdh]; D-threo-aldose 1-dehydrogenase (EC 1.1.1.122) [Homo sapiens HSD17B14; Mus musculus Hsd17b14]; D-arabinose 1-dehydrogenase (NADP+) (EC 1.1.1.427); trans-1,2-dihydrobenzene-1,2-diol dehydrogenase (EC 1.3.1.20) [Homo sapiens AKR1C1, AKR1C2, DHDH; Mus musculus Dhdh]: D-arabinose + NADP+ = D-arabinono-1,4-lactone + NADPH + H+
   note: NAD+ (see R01574); natural substrates
   ids: KEGG R01575; BRENDA BR36704
- D-arabinose 1-dehydrogenase (NADP+) (EC 1.1.1.427): D-arabinofuranose + NADP+ = D-arabinono-1,4-lactone + NADPH + H+
   note: natural substrates
   ids: BRENDA BR50382
- ribulokinase (EC 2.7.1.16) [Escherichia coli K-12 araB; Bacillus subtilis subsp. subtilis str. 168 araB]; xylulokinase (EC 2.7.1.17) [Homo sapiens XYLB; Mus musculus Xylb; Saccharomyces cerevisiae S288C XKS1; Escherichia coli K-12 xylB; Arabidopsis thaliana XK2; Bacillus subtilis subsp. subtilis str. 168 xylB]; D-ribulokinase (EC 2.7.1.47) [Homo sapiens FGGY; Mus musculus Fggy; Saccharomyces cerevisiae S288C YDR109C; Arabidopsis thaliana XK1]: ATP + L-ribulose = ADP + L-ribulose 5-phosphate
   note: natural substrates
   ids: KEGG R02439; MetaCyc RXN0-5116; BRENDA BS357306
- aminobutyraldehyde dehydrogenase (EC 1.2.1.19) [Homo sapiens ALDH1A1, ALDH9A1, ALDH2; Mus musculus Aldh1a1, Aldh9a1, Aldh2; Escherichia coli K-12 patD, puuC; Arabidopsis thaliana ALDH10A8, ALDH10A9]; glycolaldehyde dehydrogenase (EC 1.2.1.21) [Escherichia coli K-12 aldA]; lactaldehyde dehydrogenase (EC 1.2.1.22) [Escherichia coli K-12 aldA]; succinate-semialdehyde dehydrogenase (NAD+) (EC 1.2.1.24) [Homo sapiens ALDH2, ALDH5A1; Mus musculus Aldh2, Aldh5a1; Escherichia coli K-12 puuC; Arabidopsis thaliana ALDH5F1]; aldehyde dehydrogenase (NAD+) (EC 1.2.1.3) [Homo sapiens ALDH1A1, ALDH1B1, ALDH3A2, ALDH3B2, ALDH7A1, ALDH9A1, ALDH2; Mus musculus Aldh1a1, Aldh1a7, Aldh1b1, Aldh3a2, Aldh3b2, Aldh3b3, Aldh7a1, Aldh9a1, Aldh2; Saccharomyces cerevisiae S288C ALD2, ALD3, HFD1; Arabidopsis thaliana ALDH22A1, ALDH2B4, ALDH2B7, ALDH2C4, ALDH3F1, ALDH3H1, ALDH3I1, ALDH7B4; Bacillus subtilis subsp. subtilis str. 168 ywdH, aldX, dhaS, aldY]; aldehyde dehydrogenase (NADP+) (EC 1.2.1.4) [Saccharomyces cerevisiae S288C ALD5, ALD6; Escherichia coli K-12 aldB]; aldehyde dehydrogenase [NAD(P)+] (EC 1.2.1.5) [Homo sapiens ALDH3A1, ALDH3B1; Mus musculus Aldh3a1, Aldh3b1; Saccharomyces cerevisiae S288C ALD4]; fluoroacetaldehyde dehydrogenase (EC 1.2.1.69); betaine-aldehyde dehydrogenase (EC 1.2.1.8) [Homo sapiens ALDH7A1; Mus musculus Aldh7a1; Escherichia coli K-12 betA, betB; Arabidopsis thaliana ALDH10A8, ALDH10A9; Bacillus subtilis subsp. subtilis str. 168 gbsA]: glycolaldehyde + NAD+ + H2O = glycolate + NADH + H+
   note: natural substrates
   ids: KEGG R01333; MetaCyc GLYCOLALD-DEHYDROG-RXN; SABIO-RK 434; BRENDA BR36774
- L-arabinonolactonase (EC 3.1.1.15); xylono-1,4-lactonase (EC 3.1.1.68): L-arabinono-1,4-lactone + H2O = L-arabinonate
   note: natural substrates
   ids: KEGG R02526; MetaCyc L-ARABINONOLACTONASE-RXN; BRENDA BR10646
- ribulokinase (EC 2.7.1.16) [Escherichia coli K-12 araB; Bacillus subtilis subsp. subtilis str. 168 araB]; L-xylulokinase (EC 2.7.1.53) [Escherichia coli K-12 lyx]: ATP + L-xylulose = ADP + L-xylulose 5-phosphate
   note: natural substrates
   ids: KEGG R01901; MetaCyc LYXK-RXN; BRENDA BR47424
- ribulokinase (EC 2.7.1.16) [Escherichia coli K-12 araB; Bacillus subtilis subsp. subtilis str. 168 araB]; D-ribulokinase (EC 2.7.1.47) [Homo sapiens FGGY; Mus musculus Fggy; Saccharomyces cerevisiae S288C YDR109C; Arabidopsis thaliana XK1]: ATP + D-ribulose = ADP + D-ribulose 5-phosphate
   note: natural substrates
   ids: KEGG R01526; MetaCyc D-RIBULOKIN-RXN; BRENDA BR47781
- D-arabinonolactonase (EC 3.1.1.30): D-arabinono-1,4-lactone + H2O = D-arabinonate
   note: natural substrates
   ids: KEGG R02714; MetaCyc D-ARABINONOLACTONASE-RXN; BRENDA BR11714
- L-ribulose-5-phosphate 4-epimerase (EC 5.1.3.4) [Escherichia coli K-12 araD, sgbE, ulaF; Bacillus subtilis subsp. subtilis str. 168 araD]: L-Ribulose 5-phosphate = D-xylulose 5-phosphate
   note: natural substrates
   ids: KEGG R05850; MetaCyc RIBULPEPIM-RXN; SABIO-RK 67; BRENDA BR198
- L-ribulose-5-phosphate 3-epimerase (EC 5.1.3.22) [Escherichia coli K-12 sgbU, ulaE]: L-ribulose 5-phosphate = L-xylulose 5-phosphate
   note: natural substrates
   ids: KEGG R03244; MetaCyc LXULRU5P-RXN; BRENDA BR48549
- L-Arabinonate dehydratase (EC 4.2.1.25); D-fuconate dehydratase (EC 4.2.1.67); L-fuconate dehydratase (EC 4.2.1.68) [Homo sapiens ENOSF1]: L-Arabinonate = 2-dehydro-3-deoxy-L-arabinonate + H2O
   note: natural substrates
   ids: KEGG R02522; MetaCyc L-ARABINONATE-DEHYDRATASE-RXN; BRENDA BR407
- Arabinonate dehydratase (EC 4.2.1.5); L-fuconate dehydratase (EC 4.2.1.68) [Homo sapiens ENOSF1]: D-Arabinonate = 2-dehydro-3-deoxy-D-arabinonate + H2O
   note: natural substrates
   ids: KEGG R03032; MetaCyc ARABINONATE-DEHYDRATASE-RXN; SABIO-RK 2881; BRENDA BR429
- 2-dehydro-3-deoxy-L-arabinonate dehydratase (EC 4.2.1.43): 2-dehydro-3-deoxy-L-arabinonate = 2,5-dioxopentanoate + H2O
   note: natural substrates
   ids: KEGG R02278; MetaCyc 4.2.1.43-RXN; BRENDA BR3395
- 2-dehydro-3-deoxy-D-arabinonate dehydratase (EC 4.2.1.141): 2-dehydro-3-deoxy-D-arabinonate = 2,5-dioxopentanoate + H2O
   note: natural substrates
   ids: KEGG R09186; MetaCyc RXN-8777; BRENDA BR50477
- succinate-semialdehyde dehydrogenase [NAD(P)+] (EC 1.2.1.16) [Saccharomyces cerevisiae S288C UGA2; Escherichia coli K-12 sad]; succinate-semialdehyde dehydrogenase (NAD+) (EC 1.2.1.24) [Homo sapiens ALDH2, ALDH5A1; Mus musculus Aldh2, Aldh5a1; Escherichia coli K-12 puuC; Arabidopsis thaliana ALDH5F1]; 2,5-dioxovalerate dehydrogenase (EC 1.2.1.26) [Bacillus subtilis subsp. subtilis str. 168 gucD]; aldehyde dehydrogenase (NAD+) (EC 1.2.1.3) [Homo sapiens ALDH1A1, ALDH1B1, ALDH3A2, ALDH3B2, ALDH7A1, ALDH9A1, ALDH2; Mus musculus Aldh1a1, Aldh1a7, Aldh1b1, Aldh3a2, Aldh3b2, Aldh3b3, Aldh7a1, Aldh9a1, Aldh2; Saccharomyces cerevisiae S288C ALD2, ALD3, HFD1; Arabidopsis thaliana ALDH22A1, ALDH2B4, ALDH2B7, ALDH2C4, ALDH3F1, ALDH3H1, ALDH3I1, ALDH7B4; Bacillus subtilis subsp. subtilis str. 168 ywdH, aldX, dhaS, aldY]: 2,5-dioxopentanoate + NADP+ + H2O = 2-oxoglutarate + NADPH + H+
   note: natural substrates
   ids: KEGG R00264; MetaCyc 25-DIOXOVALERATE-DEHYDROGENASE-RXN,RXN-8775; SABIO-RK 769; BRENDA BR29396
Gene names in square brackets are Swiss-Prot proteins with that EC number.